Pathway figure: Melatonin-mediated abiotic stress response in plants
Paper: The Role of Phyto-Melatonin and Related Metabolites in Response to Stress. Yang Yu, et al. Molecules. 2018 Aug;23(8):1887. PMC6222801, F2

Caption: Melatonin-mediated abiotic stress response in plants. Abbreviation: ROS, reactive oxygen species; GSH, glutathione; PCs, phytochelatins; Cd, cadmium; SOD, superoxide dismutase; APX, ascorbate peroxidase; CAT, catalase; GPX, glutathione peroxidase; ASA, antioxidants ascorbic acid; GSH, glutathione. Dotted arrows represent the hypothetical pathway.
